# uncharacterized protein
KEGG ortholog K09950

Functional classification
KEGG Orthology (KO) > Not Included in Pathway or Brite > Poorly characterized > Function unknown

Genes in model organisms
Pseudomonas aeruginosa PAO1: PA4066, PA5423

Cross-references
COG: COG3495
